# glutathionylspermidine amidase/synthetase
KEGG ortholog K01460
Symbol: gsp
EC: 3.5.1.78, 6.3.1.8

[Reactions catalysed]
ATP + Glutathione + Spermidine <=> ADP + Orthophosphate + Glutathionylspermidine (R01917)
Glutathionylspermidine + H2O <=> Glutathione + Spermidine (R01918)

[Pathways]
Glutathione metabolism (map00480)
Metabolic pathways (map01100)

[Functional classification]
Enzymes > 3. Hydrolases > 3.5  Acting on carbon-nitrogen bonds, other than peptide bonds > 3.5.1  In linear amides > 3.5.1.78  glutathionylspermidine amidase
Enzymes > 6. Ligases > 6.3  Forming carbon-nitrogen bonds > 6.3.1  Acid-D-ammonia (or amine) ligases (amide synthases) > 6.3.1.8  glutathionylspermidine synthase

[Genes in model organisms]
Escherichia coli K-12 MG1655: gss

[Cross-references]
COG: COG0754
GO: 0008884 0008885

[References]
Bollinger JM Jr et al. Glutathionylspermidine metabolism in Escherichia coli. Purification, cloning, overproduction, and characterization of a bifunctional glutathionylspermidine synthetase/amidase. J Biol Chem 270:14031-41 (1995) PMID:7775463
